MNXR192554: Ribulose-1,5-bisphosphatase transport into the carboxyzome

Reaction: D-Ribulose 1,5-bisphosphate [side 1] = D-Ribulose 1,5-bisphosphate [side 2]
Mass and charge balanced. Transport between compartments.
Compounds:
- D-Ribulose 1,5-bisphosphate (MNXM1106710; biggM:rb15bp)

The same reaction in each source database:
- BiGG RB15BPtcx (Ribulose-1,5-bisphosphatase transport into the carboxyzome): D-Ribulose 1,5-bisphosphate [cx] = D-Ribulose 1,5-bisphosphate [cytosol]
- BiGG RBPt2cax (Ribulose 1,5-bisphosphate transport via diffusion (cytosol to carboxysome)): D-Ribulose 1,5-bisphosphate [peroxisome] = D-Ribulose 1,5-bisphosphate [cytosol]
